Argininosuccinic Aciduria (SMP0000003, PW000184)

Organism: Homo sapiens
Category: Metabolite Pathway / Disease

Description:
Argininosuccinic Aciduria, (Argininosuccinase Deficiency, Argininosuccinate Lyase Deficiency, ASL Deficiency) is an autosomal recessive disorder caused by a mutation in the ASL gene which codes for argininosuccinate lyase. It results in accumulation of citrulline, arginosuccinic acid, L-arginine, and L-glutamic acid in plasma as well as ammonia in blood. Infants are lethargic and unwilling to eat. They may develop seizures, coma, and failure to thrive as toxic ammonia accumulates.

Reactions:
1. Transport: L-Glutamine [Extracellular Space] => L-Glutamine [Cytoplasm]; transporter: Neutral amino acid transporter B(0) (SLC1A5)
2. L-Glutamine + Water => L-Glutamic acid + Ammonia; catalysed by Glutaminase liver isoform, mitochondrial (GLS2); EC 3.5.1.2; in Mitochondrion
3. Transport: L-Aspartic acid [Mitochondrial Matrix] + L-Glutamic acid [Mitochondrial Intermembrane Space] => L-Aspartic acid [Mitochondrial Intermembrane Space] + L-Glutamic acid [Mitochondrial Matrix]; transporter: Calcium-binding mitochondrial carrier protein Aralar1 (SLC25A12)
4. Water + L-Glutamic acid + NAD => Ammonia + Oxoglutaric acid + NADH; catalysed by Glutamate dehydrogenase 1, mitochondrial (GLUD1); EC 1.4.1.3; in Mitochondrial Matrix
5. L-Alanine + Oxoglutaric acid <=> Pyruvic acid + L-Glutamic acid; catalysed by Alanine aminotransferase 1 (GPT); EC 2.6.1.2; in Mitochondrial Matrix
6. L-Aspartic acid + Oxoglutaric acid <=> Oxalacetic acid + L-Glutamic acid; catalysed by Aspartate aminotransferase, mitochondrial (GOT2); in Mitochondrial Matrix
7. Transport: L-Alanine [Extracellular Space] => L-Alanine [Cytoplasm]; transporter: Neutral amino acid transporter A (SLC1A4)
8. Water + Carbon dioxide + Ammonia + 2 Adenosine triphosphate => Phosphoric acid + Carbamoyl phosphate + 2 Adenosine diphosphate; catalysed by Carbamoyl-phosphate synthase [ammonia], mitochondrial (CPS1); EC 6.3.4.16; in Mitochondrial Matrix
9. Carbamoyl phosphate + Ornithine => Citrulline + Phosphate; catalysed by Ornithine carbamoyltransferase, mitochondrial (OTC); EC 2.1.3.3; in Mitochondrial Matrix
10. L-Aspartic acid + Citrulline + Adenosine triphosphate => Adenosine monophosphate + Argininosuccinic acid + Pyrophosphate; catalysed by Argininosuccinate synthase (ASS1); EC 6.3.4.5; in Cytoplasm
11. 2 Argininosuccinic acid => Fumaric acid + L-Arginine; catalysed by Argininosuccinate lyase (ASL); EC 4.3.2.1; in Cytoplasm
12. L-Arginine + Water => Ornithine + Urea; catalysed by Arginase-1 (ARG1); EC 3.5.3.1; in Cytoplasm
13. Transport: 0 Citrulline [Mitochondrial Matrix] + Ornithine [Cytoplasm] => 0 Citrulline [Cytoplasm] + Ornithine [Mitochondrial Matrix]; transporter: Mitochondrial ornithine transporter 1 (SLC25A15)

Linked pathways:
Glutamate Metabolism (SMP0000072) via L-Glutamine, Oxoglutaric acid, L-Glutamic acid; D-Arginine and D-Ornithine Metabolism (SMP0000036) via L-Arginine, Ornithine; Histidine Metabolism (SMP0000044) via L-Glutamic acid; Pyrimidine Metabolism (SMP0000046) via L-Glutamine; Alanine Metabolism (SMP0000055) via L-Alanine, Oxoglutaric acid, L-Glutamic acid; Purine Metabolism (SMP0000050) via Ammonia; Citric Acid Cycle (SMP0000057) via Fumaric acid; Aspartate Metabolism (SMP0000067) via L-Aspartic acid; Ammonia Recycling (SMP0000009) via L-Glutamine, Ammonia, L-Glutamic acid; Malate-Aspartate Shuttle (SMP0000129) via Oxoglutaric acid; Gluconeogenesis (SMP0000128) via Oxoglutaric acid; Glucose-Alanine Cycle (SMP0000127) via Oxoglutaric acid, Ammonia, Oxalacetic acid, L-Alanine, L-Glutamic acid; Arginine and Proline Metabolism (SMP0000020) via L-Arginine; Selenoamino Acid Metabolism (SMP0000029) via L-Alanine; Porphyrin Metabolism (SMP0000024) via L-Glutamic acid

Proteins:
Aspartate aminotransferase, mitochondrial (GOT2, P00505); Arginase-1 (ARG1, P05089); Carbamoyl-phosphate synthase [ammonia], mitochondrial (CPS1, P31327); Neutral amino acid transporter B(0) (SLC1A5, Q15758); Argininosuccinate lyase (ASL, P04424); Alanine aminotransferase 1 (GPT, P24298); Argininosuccinate synthase (ASS1, P00966); Glutaminase liver isoform, mitochondrial (GLS2, Q9UI32); Mitochondrial ornithine transporter 1 (SLC25A15, Q9Y619); Ornithine carbamoyltransferase, mitochondrial (OTC, P00480); Glutamate dehydrogenase 1, mitochondrial (GLUD1, P00367); Neutral amino acid transporter A (SLC1A4, P43007); Calcium-binding mitochondrial carrier protein Aralar1 (SLC25A12, O75746)

Metabolites:
Adenosine diphosphate; Adenosine monophosphate; Adenosine triphosphate; Ammonia; Argininosuccinic acid; Carbamoyl phosphate; Carbon dioxide; Citrulline; Fumaric acid; L-Alanine; L-Arginine; L-Aspartic acid; L-Glutamic acid; L-Glutamine; NAD; NADH; Ornithine; Oxalacetic acid; Oxoglutaric acid; Phosphate; Phosphoric acid; Pyrophosphate; Pyruvic acid; Urea; Water

References:
PMID 12408190, PMID 6015896, PMID 12384776, PMID 23306800, PMID 12559843, PMID 8702519, PMID 10051606, PMID 10196349, PMID 7896285, PMID 26041762, PMID 8101838, PMID 9119391, PMID 1931970, PMID 15489334, PMID 10620514, PMID 12444921